Irinotecan pathway
Homo sapiens pathway, WikiPathways WP229
Classified as: enterocyte; irinotecan drug pathway; diarrhea; neutropenia; hepatocyte; cancer

This pathway shows the biotransformation of the chemotherapy prodrug irinotecan to form the active metabolite SN-38, an inhibitor of DNA topoisomerase I. SN-38 is primarily metabolized to the inactive SN-38 glucuronide by UGT1A1, the isoform catalyzing bilirubin glucuronidation. Irinotecan is used in the treatment of metastatic colorectal cancer, small cell lung cancer and several other solid tumors. There is large interpatient variability in response to irinotecan, as well as severe side effects such as diarrhea and neutropenia, which might be explained in part by genetic variation in the metabolic enzymes and transporters depicted here. Well-known variants to effect this pathway are the promoter polymorphic repeat in UGT1A1 (UGT1A1*28) and the 1236C>T polymorphism in ABCB1. While UGT1A1*28 genotype has been associated with toxicity, further evidence is needed to describe the roles of ABCB1 variants in toxicity.

Source: PharmGkb.

Proteins on this pathway have targeted assays available via the CPTAC Assay Portal.

Steps of the pathway (the order is not curated; it follows the arrows of the diagram):
1. Irinotecan => SN-38 (catalysed by (BCHE, CES2, CES1); PMID 10197614)
2. Irinotecan is linked to Irinotecan
3. SN-38 -> Neutropenia
4. SN-38 is linked to SN-38 (catalysed by SLCO1B1; PMID 15608127)
5. SN-38 is linked to SN-38 (catalysed by ABCC1; PMID 10220571)
6. SN-38 => SN-38G (catalysed by (UGT1A9, UGT1A1); PMID 11990381, 12181437, 12730278, 9466980)
7. SN-38 is linked to SN-38 (catalysed by (ABCC1, ABCC2, ABCG2); PMID 12810652)
8. SN-38G is linked to SN-38G (catalysed by ABCC2)
9. SN-38G => SN-38
10. SN-38 => SN-38G (catalysed by (UGT1A10, UGT1A1); PMID 12893990)
11. SN-38 -> Diarrhea
12. Irinotecan => M4 (catalysed by (CYP3A4, CYP3A5); PMID 10815927, 11602529)
13. Irinotecan => APC (catalysed by CYP3A4; PMID 10815927, 11602529)
14. Irinotecan -> NPC (catalysed by (CYP3A5, CYP3A4); PMID 10815927, 11602529)
15. Irinotecan => SN-38 (catalysed by (CES2, CES1); PMID 12960109)
16. Irinotecan is linked to Irinotecan (catalysed by (ABCC2, ABCC1); PMID 14646693)
17. NPC -> SN-38 (catalysed by (CES1, CES2))

Gene products (12): UGT1A10, ABCC2, CES2, CES1, CYP3A4, BCHE, ABCC1, UGT1A9, UGT1A1, CYP3A5, ABCG2, SLCO1B1

Small molecules: SN-38G, Irinotecan, SN-38, NPC, APC, M4

Diagram labels: Model human liver cell showing blood, bile and intestinal compartments, indicating tissue involvement of genes in the irinotecan pathway; Liver cell; Intestine
Notes on components:
- NPC: AKA 7-ethyl-10-(4-amino-1-piperidino) carbonyloxycamptothecin (NPC)]
- M4: molecular weight, 558
References:
- Desai AA et al. (2003) UGT pharmacogenomics: implications for cancer risk and cancer therapeutics. Pharmacogenetics. PMID 12893990
- Jinno H et al. (2003) Functional characterization of human UDP-glucuronosyltransferase 1A9 variant, D256N, found in Japanese cancer patients. J Pharmacol Exp Ther. PMID 12730278
- Mathijssen RH et al. (2003) Irinotecan pathway genotype analysis to predict pharmacokinetics. Clin Cancer Res. PMID 12960109
- Iyer L et al. (1998) Genetic predisposition to the metabolism of irinotecan (CPT-11). Role of uridine diphosphate glucuronosyltransferase isoform 1A1 in the glucuronidation of its active metabolite (SN-38) in human liver microsomes. J Clin Invest. PMID 9466980
- Gagné JF et al. (2002) Common human UGT1A polymorphisms and the altered metabolism of irinotecan active metabolite 7-ethyl-10-hydroxycamptothecin (SN-38). Mol Pharmacol. PMID 12181437
- Chen ZS et al. (1999) ATP-Dependent efflux of CPT-11 and SN-38 by the multidrug resistance protein (MRP) and its inhibition by PAK-104P. Mol Pharmacol. PMID 10220571
- Nozawa T et al. (2005) Role of organic anion transporter OATP1B1 (OATP-C) in hepatic uptake of irinotecan and its active metabolite, 7-ethyl-10-hydroxycamptothecin: in vitro evidence and effect of single nucleotide polymorphisms. Drug Metab Dispos. PMID 15608127
- Morton CL et al. (1999) The anticancer prodrug CPT-11 is a potent inhibitor of acetylcholinesterase but is rapidly catalyzed to SN-38 by butyrylcholinesterase. Cancer Res. PMID 10197614
- Iyer L et al. (2002) UGT1A1*28 polymorphism as a determinant of irinotecan disposition and toxicity. Pharmacogenomics J. PMID 11990381
- Sai K et al. (2001) A new metabolite of irinotecan in which formation is mediated by human hepatic cytochrome P-450 3A4. Drug Metab Dispos. PMID 11602529
- Rajendra R et al. (2003) Differential effects of the breast cancer resistance protein on the cellular accumulation and cytotoxicity of 9-aminocamptothecin and 9-nitrocamptothecin. Cancer Res. PMID 12810652
- Sai K et al. (2003) Haplotype analysis of ABCB1/MDR1 blocks in a Japanese population reveals genotype-dependent renal clearance of irinotecan. Pharmacogenetics. PMID 14646693
- Santos A et al. (2000) Metabolism of irinotecan (CPT-11) by CYP3A4 and CYP3A5 in humans. Clin Cancer Res. PMID 10815927